PET130 (SGD:S000003560)
Organism: Saccharomyces cerevisiae S288C
Type: Gene Ontology causal activity model

Annotated activities:
- PET130 has no recorded molecular function [no data found: GO_REF:0000015]
- PET130 acts in mitochondrial tRNA 5'-end processing [mutant phenotype: PMID 30759361]
Other statements:
- PET130 (located in matrix side of mitochondrial inner membrane) [direct assay: PMID 30759361]
- PET130 (located in mitochondrion) [high throughput direct assay: PMID 16823961]